Extracellular exchange in Trypanosoma cruzi Dm28c
Subsystem of iIS312_Amastigote, a genome-scale metabolic model of Trypanosoma cruzi Dm28c. It holds 45 reactions.

Boundary reactions, extracellular space, both ways: H2O; CO2; Ammonium; O2; L-Glutamine; L-Arginine; Urea; L-Phenylalanine; L-Isoleucine; L-Histidine; L-Valine; L-Leucine; L-Lysine; D-Alanine; Ergosterol; L-Serine; Uracil; L-Methionine; L-Cysteine; L-Asparagine; Choline; Citrate; Reduced glutathione; Hydrogen sulfide; Nicotinate; Nicotinamide; Myo-Inositol; Ammonia; Guanine; Deoxyribose; Thymine; Hypoxanthine.

Boundary reactions, extracellular space, enters the system: L-Proline; L-Glutamate; L-Threonine; B DASH D DASH glucose c; A DASH D DASH glucose c; L-Aspartate; Phosphate.

Boundary reactions, extracellular space, leaves the system: Glycerol; Glycine; H+; L-Alanine; Succinate; Acetate.